Pathway figure: Mechanism diagram Arctigenin activates the AMPK/SIRT1 signaling pathway to upregulate the expression of IKB and inhibit the expression of NFKB, thereby reducing oxidative stress, inflammation and apoptosis in MI rats
Paper: AMPK/SIRT1 Pathway is Involved in Arctigenin-Mediated Protective Effects Against Myocardial Ischemia-Reperfusion Injury. Cheng-Yin Liu, et al. Front Pharmacol. 2020;11:616813. PMC7870703, F8

Caption: Mechanism diagram Arctigenin activates the AMPK/SIRT1 signaling pathway to upregulate the expression of I-κB and inhibit the expression of NF-κB, thereby reducing oxidative stress, inflammation and apoptosis in MI rats.
